SEED subsystem: Quinolinic acid and its derivatives

Functional roles, each with the reactions it catalyses.

3-hydroxyanthranilate 3,4-dioxygenase (EC 1.13.11.6)
  rxn01927: O2 + 3-Hydroxyanthranilate => 2-Amino-3-carboxymuconate semialdehyde
  rxn02989: 2-Amino-3-carboxymuconate semialdehyde => H2O + H+ + Quinolinate
Quinolinate synthetase (EC 4.1.99.-)
  rxn02988: Glycerone-phosphate + Iminoaspartate => 2 H2O + Phosphate + H+ + Quinolinate

Class: Secondary Metabolism > Biologically active compounds in metazoan cell defence and differentiation